Salmonella plasmid virulence factors and pyroptosis
Pyroptosis regulation by Salmonella effectors. Yuan Meng, et al. Front Immunol. 2024;15(NA). PMC11538000, F3

Salmonella plasmid virulence factors and pyroptosis. SpvB induces pyroptosis in RAW264.7 macrophages by ROS and the NLRP3 inflammasome. SpvC induces pyroptosis in RAW264.7 macrophages by regulating the MAPK signaling pathway

Automatic matches of the figure's words to Homo sapiens gene names (unchecked): NLRP3, NLRC4, GSDMD
